Complex: RUNX-CBFB transcription factor complex, RUNX2 variant
Organism: Homo sapiens
Complex Portal accession: CPX-26519
Assembly: Heterodimer

Transcription factor complex that plays an essential role in osteogenesis and is essential for the formation of mature osteocytes and for controlling the expression of genes required for mineralization of the bone extracellular matrix. The RUNX protein binds to binds to TGTGGNNN core sequences, typically TGTGGTTT or TGTGGTCA. DNA binding is stabilised by the presence of CBFB.

Properties: The Runt domain (IPR013524) of the RUNX protein binds to the major groove of DNA and dimerization with CBFB allosterically enhancing the DNA‐binding activity of RUNX without itself contacting DNA. The RUNX Runt domain and CBFB interact over a large continuous curved interface

Gene Ontology: DNA-binding transcription factor activity, RNA polymerase II-specific (GO:0000981); RNA polymerase II cis-regulatory region sequence-specific DNA binding (GO:0000978); core-binding factor complex (GO:0016513); regulation of transcription by RNA polymerase II (GO:0006357)

Components:
RUNX2 (Runt-related transcription factor 2, UniProt Q13950), 1 copy
CBFB (Core-binding factor subunit beta, UniProt Q13951), 1 copy

Disease: A condition that primarily affects the development of the bones and teeth. Characteristic features include underdeveloped or absent collarbones (clavicles); dental abnormalities; and delayed closing of the spaces between the skull bones (fontanels). Other features may include decreased bone density (osteopenia), osteoporosis, hearing loss, bone abnormalities of the hands, and recurrent sinus and ear infections. CCD is caused by changes (mutations) in the RUNX2 gene and inheritance is autosomal dominant. It may be inherited from an affected parent or occur due to a new mutation in the RUNX2 gene. Management may include dental procedures, treatment of sinus and ear infections, use of helmets for high-risk activities, and/or surgery for skeletal problems.. [MONDO:0007340]
Evidence: physical interaction evidence used in manual assertion (ECO:0000353); intact:EBI-64044942
References: PMID 20591170, PMID 20483917, PMID 11276260